IL‐20 promotes cutaneous inflammation and peripheral itch sensation in atopic dermatitis
IL‐20 promotes cutaneous inflammation and peripheral itch sensation in atopic dermatitis. Zhiping Lu, et al. FASEB J. 2022 Jun;36(6):e22334. PMC9321592, F6

Schematic showing pathway of IL‐20 in AD. IL‐20 is upregulated in skin from AD, particularly in lesional AD. Skin lesion induces upregulation of IL‐20 receptors in sensory ganglia. IL‐20 triggers calcium influx in both keratinocytes and sensory neurons, promoting their AD‐related molecule release, and transcription of itch‐related genes. In sensory neurons, IL‐20 increases TLR2 transcripts, implicating a link between innate immune response and IL‐20. Intradermal co‐injection of IL‐13 and IL‐20 induces itch‐like behaviors in mice, but this is not observed in mice injected with IL‐13 or IL‐20 alone. Our findings provide novel insights into IL‐20 function in peripheral (skin‐derived) itch and clinically relevant intercellular neuron‐epidermal communication and highlight IL‐20 is functionally linked with lesional AD in human, thus forming a new basis for the development of a novel antipruritic strategy via interrupting IL‐20 signaling pathways

Automatic matches of the figure's words to Homo sapiens gene names (unchecked): NPY, VIP, CCL2, TLR2, CXCL1, ITCH, MAX
